Transcription factor: PITX1 (paired like homeodomain 1)
Species: Homo sapiens
Database: CollecTRI
Content: signed transcription factor to target gene interactions collected from curated and text-mined resources

Activated targets (5):
- TBX4 (T-box transcription factor 4): ExTRI, GEREDB, TRRUST; PMID 16989801, 20598276, 23201014
- POMC (proopiomelanocortin): ExTRI, GOA, NTNU curated; PMID 11290323, 12773116, 12970370, 17470519, 8675014
- LHB (luteinizing hormone subunit beta): ExTRI, NTNU curated, SIGNOR, TRRUST; PMID 10082522, 11328855, 11518799, 12011080, 12063185, 12598657, 12700240, 15469090, 16055746, 16087728, 17337323, 19106114 and 3 more
- GDF15 (growth differentiation factor 15): ExTRI, NTNU curated; PMID 17762884
- PRL (prolactin): ExTRI, TRRUST; PMID 12223489, 16879162, 9514159

Repressed targets (12):
- GNRH1 (gonadotropin releasing hormone 1): SIGNOR, TRRUST; PMID 19106114
- TERT (telomerase reverse transcriptase): ExTRI, TRRUST; PMID 21300782
- TRIB2 (tribbles pseudokinase 2): TRRUST; PMID 21425961
- IFNA1 (interferon alpha 1): TRRUST; PMID 12242290
- RUNX1 (RUNX family transcription factor 1): TRRUST; PMID 21425961
- JUN (Jun proto-oncogene, AP-1 transcription factor subunit): TRRUST; PMID 21425961
- HES1 (hes family bHLH transcription factor 1): TRRUST; PMID 21425961
- NKX3-1 (NK3 homeobox 1): TRRUST; PMID 21425961
- IFNA5 (interferon alpha 5): CytReg, ExTRI; PMID 12242290
- IRF2 (interferon regulatory factor 2): TRRUST; PMID 12242290
- RUNX2 (RUNX family transcription factor 2): TRRUST; PMID 21425961
- IRF7 (interferon regulatory factor 7): TRRUST; PMID 12242290

Targets with no sign in the literature, counted as activated by default (23):
- CRH (corticotropin releasing hormone): ExTRI; PMID 17470519
- CXCL2 (C-X-C motif chemokine ligand 2): ExTRI; PMID 12700240
- CYP11B1 (cytochrome P450 family 11 subfamily B member 1): ExTRI; PMID 12915995
- DUX4 (double homeobox 4): TRRUST; PMID 23206257
- FGFR1 (fibroblast growth factor receptor 1): ExTRI; PMID 23201014
- FHL1 (four and a half LIM domains 1): ExTRI; PMID 18758158
- FSHB (follicle stimulating hormone subunit beta): ExTRI, GEREDB, TFactS, TRRUST; PMID 12145338, 18339718, 9514159
- GNRHR (gonadotropin releasing hormone receptor): ExTRI; PMID 10859489
- HOXC10 (homeobox C10): ExTRI; PMID 23201014
- HOXC11 (homeobox C11): ExTRI; PMID 23201014
- IFNA4 (interferon alpha 4): ExTRI; PMID 12242290
- KRAS (KRas proto-oncogene, GTPase): ExTRI; PMID 15960967
- KRT27 (keratin 27): ExTRI; PMID 23201014
- MCAT (malonyl-CoA-acyl carrier protein transacylase): ExTRI; PMID 12598657
- PIN1 (peptidylprolyl cis/trans isomerase, NIMA-interacting 1): ExTRI; PMID 19995909
- PITX1 (paired like homeodomain 1): ExTRI; PMID 16087728, 17762884, 17984056, 21868451
- POU1F1 (POU class 1 homeobox 1): ExTRI; PMID 16879162
- PTX3 (pentraxin 3): ExTRI; PMID 10859489
- SHH (sonic hedgehog signaling molecule): ExTRI; PMID 11152636
- SHROOM3 (shroom family member 3): GEREDB; PMID 20332151
- SST (somatostatin): ExTRI; PMID 11250922
- SSTR2 (somatostatin receptor 2): ExTRI; PMID 11250922
- TP53 (tumor protein p53): ExTRI; PMID 17762884
